DUMP biosynthesis in Campylobacter curvus (strain 525.92)

Class: Pyrimidine metabolism

Sub-pathway: dUMP from dCTP (dUTP route)
Step 1 of 2: dCTP deaminase, gene dcd (Ccur92_16580), UniProt A7H0H0, EC 3.5.4.13
  dCTP + H2O + H(+) = dUTP + NH4(+) [RHEA:22680]
  Function: Catalyzes the deamination of dCTP to dUTP.
  Evidence for the pathway: by sequence model
